NAD(P) (cpd29415) in ModelSEED biochemistry

Formed in:
- CO2 + 2-Oxoglutarate + NAD(P)H <=> NAD(P) + D-isocitrate (rxn28359)
- O2 + Lathosterol + NAD(P)H <=> H2O + Provitamin D3 + NAD(P) (rxn28881, EC 1.14.21.6)
Consumed in:
- H2O + NAD(P) + IPP <=> (E)-4-hydroxy-3-methylbut 2-en-1-yl diphosphate + NAD(P)H (rxn27478, EC 1.17.1.2)
- H2O + 2,4-Diaminopentanoate + NAD(P) <=> NH3 + H+ + 2-amino-4-ketopentanoate + NAD(P)H (rxn27496, EC 1.4.1.12)
- H2O + NAD(P) + an_aldehyde <=> NAD(P)H + an_acid (rxn27701, EC 1.2.1.5)
- H2O + L-Glutamate + NAD(P) <=> NH3 + 2-Oxoglutarate + NAD(P)H (rxn27885, EC 1.4.1.3)